# Quinate/shikimate dehydrogenase (gene YDIB, UniProt A1ABM9, HMDBP12998); also called NAD-dependent shikimate 5-dehydrogenase

Organism: Escherichia coli APEC O1
EC: 1.1.1.282
Specific function: The actual biological function of YdiB remains unclear, nor is it known whether 3-dehydroshikimate or quinate represents the natural substrate. Catalyzes the reversible NAD-dependent reduction of both 3-dehydroshikimate (DHSA) and 3-dehydroquinate to yield shikimate (SA) and quinate, respectively. It can use both NAD or NADP for catalysis, however it has higher catalytic efficiency with NAD.
Domains: Shikimate_dh_N (PF08501), SDH_C (PF18317)

## Pathways
Biosynthesis of secondary metabolites (map01110); chorismate biosynthesis; Phenylalanine, tyrosine and tryptophan biosynthesis (map00400)

## Associated metabolites
D-Erythrose

## Gene Ontology
Biological process: cellular amino acid biosynthetic process; aromatic amino acid family biosynthetic process; chorismate biosynthetic process
Molecular function: shikimate 3-dehydrogenase (NADP+) activity; quinate 3-dehydrogenase (NAD+) activity; quinate 3-dehydrogenase (NADP+) activity; shikimate 3-dehydrogenase (NAD+) activity

## References
PMID 17293413